A drug

Properties:
  Formula: C22H24BrFN4O2
  Exact mass: 474.1067
  Mol weight: 475.35

Efficacy:
  Antineoplastic, Receptor tyrosine kinase inhibitor

Diseases:
  Medullary thyroid cancer

Targets:
  EGFR
  VEGFR2 (KDR)
  RET

Pathways of the targets:
  MAPK signaling pathway (hsa04010)
  ErbB signaling pathway (hsa04012)
  VEGF signaling pathway (hsa04370)
  Pathways in cancer (hsa05200)
  Thyroid cancer (hsa05216)

Metabolism:
  Enzyme: CYP3A4

Interactions:
  Transporter inhibition: SLC22A2, ABCB1

Class:
  Antineoplastic
  DG01918  Tyrosine kinase inhibitor
  DG01917  Receptor tyrosine kinase inhibitor
  Metabolizing enzyme substrate
  DG01633  CYP3A/CYP3A4 substrate
  DG02913  CYP3A4 substrate
  Transporter inhibitor
  DG01622  ABCB1 inhibitor
  DG02863  SLC22A2 inhibitor

Name of this drug: Vandetanib (JAN/USAN/INN)
KEGG drug D06407
Also called: Caprelsa (TN)

Classification:
  Anatomical Therapeutic Chemical (ATC) classification > L ANTINEOPLASTIC AND IMMUNOMODULATING AGENTS > L01 ANTINEOPLASTIC AGENTS > L01E PROTEIN KINASE INHIBITORS > L01EX Other protein kinase inhibitors > L01EX04 Vandetanib
  USP drug classification > Antineoplastics > Molecular Target Inhibitors > Multitargeted Kinase Inhibitors > Vandetanib
  Therapeutic category of drugs in Japan > 4  Agents affecting cellular function > 42  Antineoplastics > 429  Miscellaneous > 4291  Other Antitumors
  Drug groups > Antineoplastic > DG01918  Tyrosine kinase inhibitor > DG01917  Receptor tyrosine kinase inhibitor
  Drug groups > Metabolizing enzyme substrate > DG01633  CYP3A/CYP3A4 substrate > DG02913  CYP3A4 substrate
  Drug groups > Transporter inhibitor > DG01622  ABCB1 inhibitor
  Drug groups > Transporter inhibitor > DG02863  SLC22A2 inhibitor
  Target-based classification of drugs > Protein kinases > Receptor tyrosine kinases (RTK) > EGFR family > EGFR
  Target-based classification of drugs > Protein kinases > Receptor tyrosine kinases (RTK) > VEGFR family > VEGFR2 (KDR)
  Target-based classification of drugs > Protein kinases > Receptor tyrosine kinases (RTK) > RET family > RET
  New drug approvals in the USA [br08319.html] > New molecular entities and new therapeutic biological products
  New drug approvals in Europe [br08329.html] > European public assessment reports (EPAR) authorised medicine
  New drug approvals in Japan [br08318.html] > Drugs with new active ingredients
  New drug approvals in the USA, Europe and Japan [br08328.html] > Approval dates by FDA, EMA and PMDA
  Drug metabolizing enzymes and transporters [br08309.html] > Drug metabolizing enzymes
  Drug metabolizing enzymes and transporters [br08309.html] > Drug transporters

Comment:
  Therapeutic category: 4291
  ATC code: L01EX04
  Product: D06407<JP/US>

Cross-references:
  CAS: 443913-73-3
  PubChem: 47208064
  ChEBI: 49960
  PDB-CCD: ZD6[PDBj]
  LigandBox: D06407
  J-GLOBAL: J1.720.281B
